# minor fimbrial subunit
KEGG ortholog K07349
Symbol: fimG

## Genes in model organisms
* Escherichia coli K-12 MG1655: ydeR, fimG
